EC 2.7.1.164: O-phosphoseryl-tRNASec kinase (BRENDA)
Reaction: ATP + L-seryl-tRNASec = ADP + O-phospho-L-seryl-tRNASec
Class: Transferases > Transferring phosphorus-containing groups > Phosphotransferases with an alcohol group as acceptor
Synonyms: O-phosphoseryl-tRNA kinase, O-phosphoseryl-tRNA(Sec) kinase, O-phosphoseryl-tRNASec kinase, phosphoseryl-tRNASec kinase, phosphoseryl-tRNA[Ser]Sec kinase, PSTK
KEGG pathways: Aminoacyl-tRNA biosynthesis; Selenocompound metabolism
MetaCyc pathways: L-selenocysteine biosynthesis II (archaea and eukaryotes)
BRENDA pathways: selenocysteine biosynthesis

Kaiser, J.T.; Gromadski, K.; Rother, M.; Engelhardt, H.; Rodnina, M.V.; Wahl, M.C. Structural and functional investigation of a putative archaeal selenocysteine synthase (2005), Biochemistry, 44, 13315-13327.
Organisms: Methanocaldococcus jannaschii, Methanocaldococcus jannaschii DSM 2661
Protein: pstK (Q58933) (MJ0158) [Methanocaldococcus jannaschii, Methanocaldococcus jannaschii DSM 2661]
Natural substrates and products: ATP + L-seryl-tRNASec -> ADP + O-phospho-L-seryl-tRNASec [Methanocaldococcus jannaschii, Methanocaldococcus jannaschii DSM 2661]
Subunits: dimer [Methanocaldococcus jannaschii]
Temperature optimum: 37 °C (assay at) [Methanocaldococcus jannaschii]
Cloning: expression in Escherichia coli [Methanocaldococcus jannaschii]
Names used: O-phosphoseryl-tRNASec kinase [Methanocaldococcus jannaschii]

Renko, K.; Hofmann, P.J.; Stoedter, M.; Hollenbach, B.; Behrends. T.; K๖hrle, J.; Schweizer, U.; Schomburg, L. Down-regulation of the hepatic selenoprotein biosynthesis machinery impairs selenium metabolism during the acute phase response in mice (2009), FASEB J., 23, 1758-1765.
Organisms: Mus musculus
Protein: Pstk (Q8BP74)
Natural substrates and products: ATP + L-seryl-tRNASec -> ADP + O-phospho-L-seryl-tRNASec (Pstk is a limiting factor for hepatic selenoprotein biosynthesis, and its mRNA expression is most strongly affected during the lipopolysaccharide (LPS)-induced acute-phase response)
Names used: phosphoseryl-tRNA[Ser]Sec kinase; PSTK

Sherrer, R.L.; O'Donoghue, P.; Söll D. Characterization and evolutionary history of an archaeal kinase involved in selenocysteinyl-tRNA formation (2008), Nucleic Acids Res., 36, 1247-1259.
Organisms: Methanocaldococcus jannaschii, Methanocaldococcus jannaschii DSM 2661
Protein: pstK (Q58933) (MJ1538) [Methanocaldococcus jannaschii, Methanocaldococcus jannaschii DSM 2661]
Natural substrates and products: ATP + L-seryl-tRNASec -> ADP + O-phospho-L-seryl-tRNASec [Methanocaldococcus jannaschii, Methanocaldococcus jannaschii DSM 2661]
Substrates and products: ATP + L-seryl-tRNASec -> ADP + O-phospho-L-seryl-tRNASec (the enzyme does not recognize free Ser as a substrate for phosphate transfer. Ser attached to tRNASec is its obligate substrate. Neither tRNASer nor L-seryl-tRNASer is a substrate for phosphorylation) [Methanocaldococcus jannaschii, Methanocaldococcus jannaschii DSM 2661]; CTP + L-seryl-tRNASec -> CDP + O-phospho-L-seryl-tRNASec (phosphorylation at about 60% the activity of ATP) [Methanocaldococcus jannaschii, Methanocaldococcus jannaschii DSM 2661]; dATP + L-seryl-tRNASec -> dADP + O-phospho-L-seryl-tRNASec (phosphorylation at about 65% the activity of ATP) [Methanocaldococcus jannaschii, Methanocaldococcus jannaschii DSM 2661]; GTP + L-seryl-tRNASec -> GDP + O-phospho-L-seryl-tRNASec (phosphorylation at about 40% the activity of ATP) [Methanocaldococcus jannaschii]; ITP + L-seryl-tRNASec -> IDP + O-phospho-L-seryl-tRNASec (phosphorylation at about 85% the activity of ATP) [Methanocaldococcus jannaschii]; no phosphorylation activity with 5'-adenylyl (beta,gamma-methylene)diphosphonate, very low phosphorylation activity with alpha,beta-methyleneadenosine 5'-triphosphate [Methanocaldococcus jannaschii, Methanocaldococcus jannaschii DSM 2661]; UTP + L-seryl-tRNASec -> UDP + O-phospho-L-seryl-tRNASec (phosphorylation at about 40% the activity of ATP) [Methanocaldococcus jannaschii]
KM: 0.00004 mM for L-seryl-tRNASec (37°C) [Methanocaldococcus jannaschii]; 2.6 mM for ATP (37°C) [Methanocaldococcus jannaschii]
kcat: 0.069 s-1 for ATP (37°C) [Methanocaldococcus jannaschii]; 0.098 s-1 for L-seryl-tRNASec (37°C) [Methanocaldococcus jannaschii]
Variants: D41A (strongly reduced activity) [Methanocaldococcus jannaschii]; G14W (strongly reduced activity) [Methanocaldococcus jannaschii]; K17A (strongly reduced activity) [Methanocaldococcus jannaschii]; R116A (mutant enzyme is 23.5fold less active than wild-type enzyme) [Methanocaldococcus jannaschii]; R120A (strongly reduced activity) [Methanocaldococcus jannaschii]; S18A (strongly reduced activity) [Methanocaldococcus jannaschii]; T19W (mutant enzyme is 2.8fold less active than wild-type enzyme) [Methanocaldococcus jannaschii]
Cloning: expression in Escherichia coli BL21 [Methanocaldococcus jannaschii]

Sherrer, R.L.; Ho, J.M.; Söll, D. Divergence of selenocysteine tRNA recognition by archaeal and eukaryotic O-phosphoseryl-tRNASec kinase (2008), Nucleic Acids Res., 36, 1871-1880.
Organisms: Methanocaldococcus jannaschii, Methanocaldococcus jannaschii DSM 2661
Protein: pstK (Q58933) [Methanocaldococcus jannaschii, Methanocaldococcus jannaschii DSM 2661]
Natural substrates and products: ATP + L-seryl-tRNASec -> ADP + O-phospho-L-seryl-tRNASec [Methanocaldococcus jannaschii, Methanocaldococcus jannaschii DSM 2661]
Substrates and products: ATP + L-seryl-tRNASec -> O-phospho-L-seryl-tRNASec + ADP (PSTK distinguishes tRNASec from tRNASer. Unlike eukaryotic PSTK, the archaeal enzyme recognizes the acceptor stem rather than the length and secondary structure of the D-stem. The seryl moiety of L-seryl-tRNASec is not required for enzyme recognition, as PSTK efficiently phosphorylates L-threonyl-tRNASec) [Methanocaldococcus jannaschii, Methanocaldococcus jannaschii DSM 2661]; L-threonyl-tRNASec + ATP -> O-phospho-L-threonyl-tRNASec + ADP [Methanocaldococcus jannaschii, Methanocaldococcus jannaschii DSM 2661]
Cloning: expression in Escherichia coli [Methanocaldococcus jannaschii]
Names used: PSTK [Methanocaldococcus jannaschii]

Carlson, B.A.; Xu, X.M.; Kryukov, G.V.; Rao, M.; Berry, M.J.; Gladyshev, V.N.; Hatfield, D.L. Identification and characterization of posphoseryl-tRNA[Ser]Sec kinase (2004), Proc. Natl. Acad. Sci. USA, 101, 12848-12853.
Organisms: Mus musculus
Protein: Pstk (Q8BP74)
Substrates and products: ATP + L-seryl-tRNASec <=> ADP + O-phospho-L-seryl-tRNASec (about 30% of O-phospho-L-seryltRNA[Ser]Sec is converted to L-seryl-tRNA[Ser]Sec and ATP during the course of the reaction. The kinase is specific for the two major isoforms of O-phospho-L-seryl-tRNA[Ser]Sec. Seryl-tRNA1Ser does not serve as a substrate for PSTK)
Metals and ions: Mg2+ (required, maximal activity at 1.0 mM); Mn2+ (Mn2+ can replace Mg2+ as a divalent metal cation, but it is not as efficient as Mg2+)
Inhibitors (-): tRNASec (potent inhibitor)
Names used: phosphoseryl-tRNA[Ser]Sec kinase; PSTK

Yuan, J.; Palioura, S.; Salazar, J.C.; Su, D.; O'Donoghue, P.; Hohn, M.J.; Cardoso, A.M.; Whitman, W.B.; Söll, D. RNA-dependent conversion of phosphoserine forms selenocysteine in eukaryotes and archaea (2006), Proc. Natl. Acad. Sci. USA, 103, 18923-18927.
Organisms: Methanocaldococcus jannaschii, Methanocaldococcus jannaschii DSM 2661
Protein: pstK (Q58933) [Methanocaldococcus jannaschii, Methanocaldococcus jannaschii DSM 2661]
Natural substrates and products: ATP + seryl-tRNASec -> ADP + O-phospho-L-seryl-tRNASec (L-phosphoseryl-tRNA is the crucial precursor for L-selenocysteinyl-tRNA formation in archaea and eukarya. Selenocysteine formation is achieved by a two-step process: O-phosphoseryl-tRNASec kinase (PSTK) phosphorylates the endogenous Ser-tRNASec to O-phosphoseryl-tRNASec, and then this misacylated amino acid-tRNA species is converted to L-selenocysteinyl-tRNASec by Sep-tRNA:Sec-tRNA synthase (SepSecS)) [Methanocaldococcus jannaschii, Methanocaldococcus jannaschii DSM 2661]
Substrates and products: ATP + L-seryl-tRNASec -> ADP + O-phospho-L-seryl-tRNASec (L-phosphoseryl-tRNA is the crucial precursor for L-selenocysteinyl-tRNA formation in archaea and eukarya. Selenocysteine formation is achieved by a two-step process: O-phosphoseryl-tRNASec kinase (PSTK) phosphorylates the endogenous Ser-tRNASec to O-phosphoseryl-tRNASec, and then this misacylated amino acid-tRNA species is converted to L-selenocysteinyl-tRNASec by Sep-tRNA:Sec-tRNA synthase (SepSecS)) [Methanocaldococcus jannaschii, Methanocaldococcus jannaschii DSM 2661]
Names used: O-phosphoseryl-tRNASec kinase [Methanocaldococcus jannaschii]; PSTK [Methanocaldococcus jannaschii]

Aeby, E.; Palioura, S.; Pusnik, M.; Marazzi, J.; Lieberman, A.; Ullu, E.; Söll, D.; Schneider, A. The canonical pathway for selenocysteine insertion is dispensable in Trypanosomes (2009), Proc. Natl. Acad. Sci. USA, 106, 5088-5092.
Organisms: Trypanosoma brucei
Natural substrates and products: ATP + L-seryl-tRNASec -> ADP + O-phospho-L-seryl-tRNASec (null mutants of PSTK abolish selenoprotein synthesis, demonstrating the essentiality of the enzyme for the formation of L-selenocysteinyl-tRNASec. Growth of the knockout strain is not impaired. Thus, unlike mammals, trypanosomes do not require selenoproteins for viability)
Substrates and products: ATP + L-seryl-tRNASec -> ADP + O-phospho-L-seryl-tRNASec
Names used: phosphoseryl-tRNASec kinase; PSTK

Chiba, S.; Itoh, Y.; Sekine, S.; Yokoyama, S. Structural basis for the major role of O-phosphoseryl-tRNA kinase in the UGA-specific encoding of selenocysteine (2010), Mol. Cell, 39, 410-420.
Organisms: Methanocaldococcus jannaschii, Methanocaldococcus jannaschii DSM 2661
Protein: pstK (Q58933) [Methanocaldococcus jannaschii, Methanocaldococcus jannaschii DSM 2661]
Subunits: x * 29500, calculated [Methanocaldococcus jannaschii]
Molecular weight: 29500 Da (x * 29500, calculated) [Methanocaldococcus jannaschii]
Crystal structure: in complex with Methanopyrus tRNASec and with 5'-adenylyl imidodiphosphate, to 2.5-2.9 A resolution. The enzyme consists of two independent linker-connected domains, the N-terminal catalytic domain NTD and the C-terminal domain CTD. The D-arm-CTD binding occurs independently of and much more strongly than the acceptor-arm-NTD binding. The enzyme thereby distinguishes the characteristic D arm with the maximal stem and the minimal loop of tRNASec from the canonical D arm of tRNASer, without interacting with the anticodon [Methanocaldococcus jannaschii]
Names used: PSTK [Methanocaldococcus jannaschii]

Sherrer, R.L.; Araiso, Y.; Aldag, C.; Ishitani, R.; Ho, J.M.; Soell, D.; Nureki, O. C-terminal domain of archaeal O-phosphoseryl-tRNA kinase displays large-scale motion to bind the 7-bp D-stem of archaeal tRNA(Sec) (2011), Nucleic Acids Res., 39, 1034-1041.
Organisms: Methanocaldococcus jannaschii, Methanocaldococcus jannaschii DSM 2661
Protein: pstK (Q58933) [Methanocaldococcus jannaschii, Methanocaldococcus jannaschii DSM 2661]
Variants: D146A (mutant is active in vivo) [Methanocaldococcus jannaschii]; K142A (mutant is active in vivo) [Methanocaldococcus jannaschii]; K142A/Y143A (mutant shows severely reduced activity with the Methanopyrus kandleri tRNASec substrate) [Methanocaldococcus jannaschii]; K17A (mutation abolishes catalytic activity and and inhibits tRNASec recognition) [Methanocaldococcus jannaschii]; K30A (mutant is defective in phosphorylation activity) [Methanocaldococcus jannaschii]; truncation of the C-termional domain. Deletions of up to 98 amino acids, PSTK1-153, still show activity, albeit at a much reduced level of about 6% of the initial velocity of the intact enzyme. In vivo, PSTK1-153 is still able compensate for the Escherichia coli selA deletion. Truncation PSTK1-192 lacks the entire CTD domain and exhibits 40% residual activity. PSTK1-215 and PSTK1-240 mutants lack the terminal two and one helices of the helix bundle, respectively. PSTK1-215 mutant shows remarkably reduced activity [Methanocaldococcus jannaschii]; N161A (mutant is defective in phosphorylation activity) [Methanocaldococcus jannaschii]; S18A (mutation abolishes catalytic activity and and inhibits tRNASec recognition) [Methanocaldococcus jannaschii]; W145A (mutant is active in vivo) [Methanocaldococcus jannaschii]
Crystal structure: in complex with an anticodon-stem/loop truncated tRNASec, to 2.4 A resolution. Truncated tRNASec is bound between the enzyme's C-terminal domain CTD and N-terminal kinase domain NTD that are connected by a flexible 11 amino acid linker. Upon tRNASec recognition, the CTD undergoes a 62-A movement to allow proper binding of the 7-bp D-stem. This large reorganization of the quaternary structure likely provides a means by which the unique tRNASec species can be accurately recognized with high affinity by the translation machinery [Methanocaldococcus jannaschii]
Cloning: expression in Escherichia coli [Methanocaldococcus jannaschii]

Araiso, Y.; Sherrer, R.L.; Ishitani, R.; Ho, J.M.; Söll, D.; Nureki, O. Structure of a tRNA-dependent kinase essential for selenocysteine decoding (2009), Proc. Natl. Acad. Sci. USA, 106, 16215-16220.
Organisms: Methanocaldococcus jannaschii, Methanocaldococcus jannaschii DSM 2661
Protein: pstK (Q58933) [Methanocaldococcus jannaschii, Methanocaldococcus jannaschii DSM 2661]
Function: physiological function (the enzyme is involved in the biosynthesis of selenocysteine) [Methanocaldococcus jannaschii]
Crystal structure: sitting drop vapor diffusion method at 20°C, the structures of MjPSTK complexed with ADP and AMPPNP revealed that this enzyme belongs to the P-loop kinase class, and that the kinase domain is closely related to gluconate kinase and adenylate kinase. ATP is bound by the P-loop domain (residues 11-18). Formed by antiparallel dimerization of two O-phosphoseryl-tRNASec kinase monomers, the enzyme structure shows a deep groove with positive electrostatic potential. Located in this groove is the active site of the enzyme, which biochemical and genetic data suggest is composed of Asp-41, Arg-44, Glu-55, Tyr-82, Tyr-83, Met-86, and Met-132 [Methanocaldococcus jannaschii]
Names used: O-phosphoseryl-tRNA(Sec) kinase [Methanocaldococcus jannaschii]; PSTK [Methanocaldococcus jannaschii]

Manhas, R.; Gowri, V.S.; Madhubala, R. Leishmania donovani encodes a functional selenocysteinyl-tRNA synthase (2016), J. Biol. Chem., 291, 1203-1220.
Organisms: Leishmania donovani, Leishmania donovani Bob
Protein: gene PSTK [Leishmania donovani]
Natural substrates and products: ATP + L-seryl-tRNASec -> ADP + O-phospho-L-seryl-tRNASec [Leishmania donovani, Leishmania donovani Bob]
Cofactors: ATP [Leishmania donovani]
Metals and ions: Mg2+ (required) [Leishmania donovani]
Function: metabolism (the synthesis of selenocysteine, the 21st amino acid, occurs on its transfer RNA, tRNASec. tRNASec is initially aminoacylated with serine by seryl-tRNA synthetase and the resulting seryl moiety is converted to phosphoserine by O-phosphoseryl-tRNA kinase (PSTK) in eukaryotes. The selenium donor, selenophosphate is synthesized from selenide and ATP by selenophosphate synthetase. Selenocysteinyl-tRNA synthase (Sep-SecS) then uses the O-phosphoseryl-tRNASec and selenophosphate to form Sec-tRNASec in eukaryotes. Leishmania SepSecS enzyme is active and able to complement the DELTAselA deletion in Escherichia coli JS1 strain only in the presence of archaeal PSTK, indicating the conserved nature of the PSTK-SepSecS pathway, selenocysteinyl-tRNA synthase is dependent on the action of PSTK enzyme in the Sec insertion pathway) [Leishmania donovani]; physiological function (the enzyme is essential in the selenocysteine insertion) [Leishmania donovani]
Names used: O-phosphoseryl-tRNA kinase [Leishmania donovani]; PSTK [Leishmania donovani]

da Silva, M.T.; Caldas, V.E.; Costa, F.C.; Silvestre, D.A.; Thiemann, O.H. Selenocysteine biosynthesis and insertion machinery in Naegleria gruberi (2013), Mol. Biochem. Parasitol., 188, 87-90.
Organisms: Naegleria gruberi, Naegleria gruberi ATCC 30224
Protein: FM175 (D2V263) [Naegleria gruberi, Naegleria gruberi ATCC 30224]
Function: metabolism (the enzyme is involved in the selenocysteine incorporation pathway in this primitive eukaryote) [Naegleria gruberi]
Subunits: x * 33243, sequence calculation [Naegleria gruberi]
Molecular weight: 33243 Da (predicted from amino acid sequence) [Naegleria gruberi]
pI: 5.81 (sequence calculation) [Naegleria gruberi]
Cloning: gene PSTK, DNA and amino acid sequence determination and analysis, RT-PCR [Naegleria gruberi]
Names used: O-phosphoseryl-tRNA(Sec) kinase [Naegleria gruberi]; PSTK [Naegleria gruberi]

da Silva, M.; E. Silva, I.; Faim, L.; Bellini, N.; Pereira, M.; Lima, A.; de Jesus, T.; Costa, F.; Watanabe, T.; Pereira, H.; Valentini, S.; Zanelli, C.; Borges, J.; Dias, M.; da Cunha, J.; Mittra, B.; Andrews, N.; Thiemann, O. Trypanosomatid selenophosphate synthetase structure, function and interaction with selenocysteine lyase (2020), PLoS Negl. Trop. Dis., 14, 1-31 .
Organisms: Trypanosoma brucei brucei, Trypanosoma brucei brucei 927/4 GUTat10.1
Protein: Tb10.6k15.1110 (Q38A45) [Trypanosoma brucei brucei, Trypanosoma brucei brucei 927/4 GUTat10.1]
Natural substrates and products: ATP + L-seryl-tRNASec -> ADP + O-phospho-L-seryl-tRNASec [Trypanosoma brucei brucei, Trypanosoma brucei brucei 927/4 GUTat10.1]
Cofactors: ATP [Trypanosoma brucei brucei]
Metals and ions: Mg2+ (required) [Trypanosoma brucei brucei]
Function: malfunction (knockdown of TbPSTK impairs selenoprotein synthesis in the parasite procyclic form (PCF). TbPSTK and TbSEPSECS double-knockout cell lines demonstrate that Trypanosoma brucei parasite procyclic form does not depend on selenoproteins) [Trypanosoma brucei brucei]; metabolism (selenocysteine biosynthesis and incorporation into selenoproteins require an intricate molecular machinery that is present, but not ubiquitous, in all domains of life. In eukaryotes it begins with tRNA[Ser]Sec acylation with L-serine by the seryl-tRNA synthetase (SerRS) followed by its conversion to Sec-tRNA[Ser]Sec, sequentially catalyzed by phosphoseryl-tRNASec kinase (PSTK) and Sec-tRNA[Ser]Sec synthase (SEPSECS). Selenophosphate synthetase (SEPHS) is a key enzyme in the Sec pathway, being responsible for catalyzing the formation of the active selenium donor for this reaction, selenophosphate, from selenide and ATP. Enzyme phosphoseryl-tRNASec kinase (PSTK) forms a stable complex with the Sec-tRNASec synthase (SEPSECS)) [Trypanosoma brucei brucei]
Localisation: cytoplasm [Trypanosoma brucei brucei]; subcellular localization and complex formation analysis of enzyme PSTK, overview [Trypanosoma brucei brucei]; nucleus [Trypanosoma brucei brucei]
Names used: phosphoseryl-tRNASec kinase [Trypanosoma brucei brucei]; PSTK [Trypanosoma brucei brucei]; Tb10.6k15.1110 (locus name) [Trypanosoma brucei brucei]; TbPSTK [Trypanosoma brucei brucei]